EC 1.13.11.3: protocatechuate 3,4-dioxygenase (BRENDA) (part 2 of 4)
Reaction: 3,4-dihydroxybenzoate + O2 = 3-carboxy-cis,cis-muconate

Protein in Pseudomonas aeruginosa: nduced in cells grown on 4-hydroxybenzoate [Fujisawa 1968]; studied in [Zaborsky 1972, Iwaki 1981, May 1979, Satyshur 1980, Ohlendorf 1994]
Substrates and products in Pseudomonas aeruginosa: 3,4-dihydroxybenzoate + O2 -> 3-carboxy-cis,cis-muconate (very low activity with: 3,4-dihydroxyphenylacetic acid) [Fujisawa 1968]; 3,4-dihydroxybenzoate + O2 -> 3-carboxy-cis,cis-muconate (very low activity with 3,4-dihydroxymandelic acid) [Fujisawa 1968]; 3,4-dihydroxybenzoate + O2 -> 3-carboxy-cis,cis-muconate (very low activity with 4'-methylcatechol) [Fujisawa 1968]; 3-methylcatechol + O2 -> 2-methylmuconate (at 0.4% the rate of protocatechuic acid oxidation) [Fujisawa 1968]; catechol + O2 -> muconate (at 0.4% the rate of protocatechuic acid oxidation) [Fujisawa 1968]; pyrogallol + O2 -> ? (at 0.4% the rate of protocatechuic acid oxidation) [Fujisawa 1968]; 3,4-dihydroxybenzoate + O2 -> 3-carboxy-cis,cis-muconate [Zaborsky 1972, Iwaki 1981, May 1979]; 3,4-dihydroxyphenylpropionic acid + O2 -> ? [May 1979]
Metals and ions in Pseudomonas aeruginosa: Fe (enzyme contains 7.3 g-atom of nonheme iron per mol of enzyme) [Fujisawa 1968]; Fe [Satyshur 1980]
Inhibitors (-) in Pseudomonas aeruginosa: 2,3-Dihydroxybenzoate [Fujisawa 1968]; 3,4-Dihydroxyacetophenone [Fujisawa 1968]; 3,4-dihydroxyphenylacetic acid [Fujisawa 1968]; Protocatechualdehyde (competitive inhibitor) [Fujisawa 1968]; 3,5-Dichloro-4-hydroxybenzoate [May 1979]; 3-Bromo-4-hydroxybenzoate [May 1979]; 3-Chloro-4-hydroxybenzoate [May 1979]; 3-Fluoro-4-hydroxybenzoate [May 1979]; 4-Fluoro-3-hydroxybenzoate [May 1979]; 4-hydroxybenzoate [May 1979]
Ki in Pseudomonas aeruginosa: 0.014 mM for Protocatechualdehyde [Fujisawa 1968]; 0.0005 mM for 3-Fluoro-4-hydroxybenzoate [May 1979]; 0.0032 mM for 3-Chloro-4-hydroxybenzoate [May 1979]; 0.018 mM for 3-Bromo-4-hydroxybenzoate [May 1979]; 0.044 mM for 3,5-Dichloro-4-hydroxybenzoate [May 1979]; 0.1 mM for 4-hydroxybenzoate [May 1979]; 0.3 mM for 4-Fluoro-3-hydroxybenzoate [May 1979]
KM in Pseudomonas aeruginosa: 0.03 mM for protocatechuate [Fujisawa 1968]; 0.043 mM for O2 [Fujisawa 1968]
kcat in Pseudomonas aeruginosa: 758 s-1 for 3,4-dihydroxybenzoate [Fujisawa 1968]
Specific activity in Pseudomonas aeruginosa: 61.6 µmol/min/mg [Fujisawa 1968, Zaborsky 1972]
Subunits in Pseudomonas aeruginosa: amino acid sequence of beta-subunit, 238 amino acids [Iwaki 1981]; octamer (8 * 97832, calculated) [Satyshur 1980]
Molecular weight in Pseudomonas aeruginosa: 700000 Da (diffusion data) [Fujisawa 1968]; 97832 Da (8 * 97832, calculated) [Satyshur 1980]; 783100 Da (calculated) [Satyshur 1980]
pH optimum in Pseudomonas aeruginosa: 8 [Fujisawa 1968]; 7.3-8.5 (immobilized enzyme) [Zaborsky 1972]; 8.3-8.4 (free enzyme) [Zaborsky 1972]
pH stability in Pseudomonas aeruginosa: 6-9.6 (24°C, 1 week, less than 10% loss of activity) [Fujisawa 1968]
Thermal stability in Pseudomonas aeruginosa: 60 °C (5 min, about 5% loss of activity) [Fujisawa 1968]; 60 °C (immobilized enzyme shows slightly enhanced stability) [Zaborsky 1972]; 65 °C (soluble and immobilized enzyme, 15 min, complete loss of activity) [Zaborsky 1972]
Stability in Pseudomonas aeruginosa: immobilization: slight increase of thermal stability, soluble and immobilized enzyme exhibit substantial activity in 2 M urea [Zaborsky 1972]
Crystal structure in Pseudomonas aeruginosa: addition of 0.1 ml 1 M 2-mercaptoethanol to 10 ml enzyme solution in 50 mM Tris buffer pH 8.5, rhombic crystals appear after 1 week in a refrigerator, crystallization is also achieved by adding 1 mM iodoacetamide instead of mercaptoethanol or by dialyzing the enzyme against cold, destilled water for 2 days [Fujisawa 1968]; X-ray crystallography [Ohlendorf 1994]
Names used in Pseudomonas aeruginosa: 3,4-PCase [Satyshur 1980]; protocatechuate 3,4-dioxygenase [Satyshur 1980]

Protein in Acinetobacter calcoaceticus: derivative of ATCC 14987 [Hou 1976]
Substrates and products in Acinetobacter calcoaceticus: 3,4-dihydroxybenzoate + O2 -> 3-carboxy-cis,cis-muconate [Hou 1976]
Metals and ions in Acinetobacter calcoaceticus: Fe (7.27 g-atoms iron per mol enzyme) [Hou 1976]
Inhibitors (-) in Acinetobacter calcoaceticus: 2,5-Dihydroxybenzoate [Hou 1976]; 3,4-dihydroxycinnamic acid [Hou 1976]; 3,4-dihydroxyphenylacetic acid (0.006 mM, 92% inhibition) [Hou 1976]; 3-Nitrophenol (0.006 mM, 56% inhibition) [Hou 1976]; 4-hydroxymercuribenzoate (0.006 mM, 80% inhibition) [Hou 1976]; 4-methylcatechol (0.006 mM, 59% inhibition) [Hou 1976]; 4-nitrocatechol (0.006 mM, complete inhibition) [Hou 1976]; alpha-chloro-3,4-dihydroxyacetophenone [Hou 1976]; catechol (0-006 mM, 63% inhibition) [Hou 1976]; Co(NO3)2 [Hou 1976]; CoCl2 [Hou 1976]; CuCl [Hou 1976]; CuCl2 [Hou 1976]; Ferrous ammonium sulfate [Hou 1976]; not inhibited by iodoacetamide, 5,5'-dithiobis(2-nitrobenzoate), mercaptoethanol, dithiothreitol, glutathione, o-phenanthroline and H2O2 [Hou 1976]; Nickel ammonium sulfate [Hou 1976]; NiCl2 [Hou 1976]; o-Chloranil (0.006 mM, 51% inhibition) [Hou 1976]; Protocatechualdehyde (0.006 mM, 54% inhibition) [Hou 1976]
Ki in Acinetobacter calcoaceticus: 0.0048 mM for 4-nitrocatechol [Hou 1976]; 0.041 mM for 3,4-dihydroxyphenylacetic acid [Hou 1976]; 0.073 mM for Protocatechualdehyde [Hou 1976]; 0.17 mM for alpha-chloro-3,4-dihydroxyacetophenone [Hou 1976]; 0.29 mM for 2,5-Dihydroxybenzoate [Hou 1976]; 0.38 mM for catechol [Hou 1976]; 0.44 mM for 4-methylcatechol [Hou 1976]
KM in Acinetobacter calcoaceticus: 0.0588 mM for O2 [Hou 1976]; 0.0714 mM for protocatechuate [Hou 1976]
Specific activity in Acinetobacter calcoaceticus: 20 µmol/min/mg [Hou 1976]
Molecular weight in Acinetobacter calcoaceticus: 677000 Da (sedimentation velocity analysis) [Hou 1976]
pH optimum in Acinetobacter calcoaceticus: 8.5-9 [Hou 1976]
Temperature optimum in Acinetobacter calcoaceticus: 35 °C [Hou 1976]
pH stability in Acinetobacter calcoaceticus: 8.5 (60°C, 1 h, 50% loss of activity) [Hou 1976]
Thermal stability in Acinetobacter calcoaceticus: 60 °C (pH 8.5, 1 h, 50% loss of activity) [Hou 1976]
Storage in Acinetobacter calcoaceticus: 4°C, pH 8.5, 6 months [Hou 1976]
Purification in Acinetobacter calcoaceticus: ammonium sulfate, DEAE-cellulose, Sephadex G-200 [Hou 1976]

Protein in Pseudomonas oleovorans: studied in [Sim 2013]
Natural substrates and products in Pseudomonas oleovorans: 3,4-dihydroxybenzoate + O2 -> 3-carboxy-cis,cis-muconate [Sim 2013]; the enzyme is active on a wide range of phenyl compounds, in contrast to the high specificity of similar enzymes from other sources [Sim 2013]
Substrates and products in Pseudomonas oleovorans: 3,4-dihydroxybenzoate + O2 -> 3-carboxy-cis,cis-muconate (i.e. protocatechuate) [Sim 2013]; 4-cresol + O2 -> ? [Sim 2013]; 4-methylcatechol + O2 -> ? [Sim 2013]; caffeic acid + O2 -> ? [Sim 2013]; catechin + O2 -> ? [Sim 2013]; catechol + O2 -> cis,cis-muconate (reaction of EC 1.13.11.1) [Sim 2013]; gallate + O2 -> ? [Sim 2013]; L-DOPA + O2 -> ? [Sim 2013]; pyrogallol + O2 -> ? [Sim 2013]
KM in Pseudomonas oleovorans: the enzyme exhibits Michaelis-Menten kinetics for all substrates tested [Sim 2013]; 0.002 mM for gallate (pH 7.5, 38°C) [Sim 2013]; 0.014 mM for catechol (pH 7.5, 38°C) [Sim 2013]; 0.014 mM for L-Dopa (pH 7.5, 38°C) [Sim 2013]; 0.014 mM for 4-methylcatechol (pH 7.5, 38°C) [Sim 2013]; 0.014 mM for caffeic acid (pH 7.5, 38°C) [Sim 2013]; 0.014 mM for pyrogallol (pH 7.5, 38°C) [Sim 2013]; 0.014 mM for catechin (pH 7.5, 38°C) [Sim 2013]; 0.014 mM for 4-Cresol (pH 7.5, 38°C) [Sim 2013]; 0.017 mM for 3,4-dihydroxybenzoate (pH 7.5, 38°C) [Sim 2013]
Specific activity in Pseudomonas oleovorans: 121.7 µmol/min/mg (purified native enzyme, pH 7.5, 38°C) [Sim 2013]
Subunits in Pseudomonas oleovorans: hexamer (trimer of dimers, (alphabeta)3, 3 * 29000, alpha subunit, + 3 * 34300, beta-subunit, SDS-PAGE) [Sim 2013]
Molecular weight in Pseudomonas oleovorans: 29000 Da (trimer of dimers, (alphabeta)3, 3 * 29000, alpha subunit, + 3 * 34300, beta-subunit, SDS-PAGE) [Sim 2013]; 34300 Da (trimer of dimers, (alphabeta)3, 3 * 29000, alpha subunit, + 3 * 34300, beta-subunit, SDS-PAGE) [Sim 2013]; 189900 Da (gel filtration) [Sim 2013]
pH optimum in Pseudomonas oleovorans: 7.5 [Sim 2013]
Temperature optimum in Pseudomonas oleovorans: 38 °C [Sim 2013]
Thermal stability in Pseudomonas oleovorans: 20-50 °C (purified enzyme, 50 min, pH 7.5, relatively stable) [Sim 2013]; 70 °C (purified enzyme, 20 min, pH 7.5, loss of 95% activity) [Sim 2013]
Purification in Pseudomonas oleovorans: native enzyme 296.8fold by ammonium sulfate fractionation, anion exchange and hydrophobic interaction chromatography [Sim 2013]

Protein in Azotobacter vinelandii: studied in [Durham 1980]
Substrates and products in Azotobacter vinelandii: 3,4-dihydroxybenzoate + O2 -> 3-carboxy-cis,cis-muconate [Durham 1980]; 3-methylcatechol + O2 -> 2-methylmuconate (at 5% the rate of protocatechuic acid oxidation) [Durham 1980]; catechol + O2 -> muconate (at 3% the rate of protocatechuic acid oxidation) [Durham 1980]; pyrogallol + O2 -> ? (at 10% the rate of protocatechuic acid oxidation) [Durham 1980]
Metals and ions in Azotobacter vinelandii: Fe (10 g-atoms per mol enzyme) [Durham 1980]
Inhibitors (-) in Azotobacter vinelandii: 2,3-Dihydroxybenzoate [Durham 1980]; 3,4-dihydroxyphenylacetic acid [Durham 1980]; 4-(dimethylamino)benzaldehyde [Durham 1980]; 4-hydroxybenzoate [Durham 1980]; 4-methylcatechol [Durham 1980]; 4-nitrocatechol [Durham 1980]; caffeic acid [Durham 1980]; catechol [Durham 1980]; Protocatechualdehyde [Durham 1980]
Ki in Azotobacter vinelandii: 0.0006 mM for 4-nitrocatechol [Durham 1980]; 0.001 mM for Protocatechualdehyde [Durham 1980]
KM in Azotobacter vinelandii: 0.018 mM for protocatechuate [Durham 1980]; 0.0275 mM for O2 [Durham 1980]
Specific activity in Azotobacter vinelandii: 46.69 µmol/min/mg [Durham 1980]
Subunits in Azotobacter vinelandii: decamer (alpha,beta, 5 * 23300 + 5 * 25500, SDS-PAGE) [Durham 1980]
Molecular weight in Azotobacter vinelandii: 23300 Da (alpha,beta, 5 * 23300 + 5 * 25500, SDS-PAGE) [Durham 1980]; 25500 Da (alpha,beta, 5 * 23300 + 5 * 25500, SDS-PAGE) [Durham 1980]; 480000 Da (ultracentrifugation) [Durham 1980]; 510000 Da (gel filtration) [Durham 1980]
pH optimum in Azotobacter vinelandii: 8.5 [Durham 1980]
pH stability in Azotobacter vinelandii: 8.5 (50°C, 90 min stable) [Durham 1980]
Thermal stability in Azotobacter vinelandii: 50 °C (pH 8.5, 90 min, stable) [Durham 1980]; 60 °C (pH 8.5, 10 min, 90% loss of activity) [Durham 1980]
Purification in Azotobacter vinelandii: ammonium sulfate, DEAE-cellulose, Bio-gel agarose, DEAE-cellulose [Durham 1980]

Protein in Agrobacterium tumefaciens: protocatechuate 3,4-dioxygenase I and II [Hammer 1996]; studied in [Contzen 2001]
Substrates and products in Agrobacterium tumefaciens: 3,4-dihydroxybenzoate + O2 -> 3-carboxy-cis,cis-muconate [Hammer 1996, Contzen 2001]; 3,4-dihydroxyphenylacetate + O2 -> ? [Hammer 1996]; 3-methylcatechol + O2 -> 2-methylmuconate [Hammer 1996]; 4-methylcatechol + O2 -> 3-methyl-cis,cis-muconate (at very low rates) [Hammer 1996]; 4-sulfocatechol + O2 -> 3-sulfomuconate (catalyzed by protocatechuate 3,4-dioxygenase type II only) [Hammer 1996]; catechol + O2 -> muconate [Hammer 1996]; trans-3,4-dihydroxycinnamate + O2 -> ? [Hammer 1996]; 3,4-dihydroxyphenylacetate + O2 -> ? (W153V protocatechuate 3,4-dioxygenase I mutant enzyme: 13% activity compared to protocatechuate, wild-type protocatechuate 3,4-dioxygenase I: 2% activity compared to protocatechuate) [Contzen 2001]; trans-3,4-dihydroxycinnamate + O2 -> ? (W153V protocatechuate 3,4-dioxygenase I mutant enzyme: 35% activity compared to protocatechuate, wild-type protocatechuate 3,4-dioxygenase I: 2% activity compared to protocatechuate) [Contzen 2001]
Inhibitors (-) in Agrobacterium tumefaciens: 4-sulfocatechol (competitive vs. protocatechuate) [Hammer 1996]; protocatechuate (competitive vs. 4-sulfocatechol) [Hammer 1996]
Ki in Agrobacterium tumefaciens: 0.053 mM for 4-sulfocatechol (protocatechuate 3,4-dioxygenase type II) [Hammer 1996]; 0.102 mM for protocatechuate (protocatechuate 3,4-dioxygenase type II) [Hammer 1996]
KM in Agrobacterium tumefaciens: 0.054 mM for protocatechuate (protocatechuate 3,4-dioxygenase type I) [Hammer 1996]; 0.058 mM for 4-sulfocatechol (protocatechuate 3,4-dioxygenase type II) [Hammer 1996]; 0.205 mM for protocatechuate (protocatechuate 3,4-dioxygenase type II) [Hammer 1996]
kcat in Agrobacterium tumefaciens: 14.6 s-1 for 4-sulfocatechol (protocatechuate 3,4-dioxygenase type II) [Hammer 1996]; 18.8 s-1 for protocatechuate (protocatechuate 3,4-dioxygenase type II) [Hammer 1996]; 89.5 s-1 for protocatechuate (protocatechuate 3,4-dioxygenase type I) [Hammer 1996]
Specific activity in Agrobacterium tumefaciens: 16.7 µmol/min/mg (type II protocatechuate 3,4-dioxygenase, oxidation of 4-sulfocatechol) [Hammer 1996]; 105 µmol/min/mg (type I protocatechuate 3,4-dioxygenase) [Hammer 1996]
Variants in Agrobacterium tumefaciens: R142K (like wild-type no acticity of mutated protocatechuate 3,4-dioxygenase I with 4-sulfocatechol) [Contzen 2001]; R142K/W153V (protocatechuate 3,4-dioxygenase I gain of function mutation, mutant enzyme oxidizes 4-sulfocatechol) [Contzen 2001]; R153V (protocatechuate 3,4-dioxygenase I gain of function mutation, mutant enzyme oxidizes 4-sulfocatechol) [Contzen 2001]
Cloning in Agrobacterium tumefaciens: expression of wild-type, W153V, R142K and R142/W153V double mutant of protocatechuate 3,4-dioxygenase I in Escherichia coli [Contzen 2001]
Purification in Agrobacterium tumefaciens: Q-Sepharose FF, ammonium sulfate, Sephacryl S-300HR, phenyl-superose HR5/5, Mono Q, type II protocatechuate 3,4-dioxygenase [Hammer 1996]; Q-Sepharose FF, ammonium sulfate, Sephacryl S-300HR, Phenyl-Superose, type I protocatechuate 3,4-dioxygenase [Hammer 1996]

Protein in Brevibacterium fuscum: studied in [Whittaker 1990, Orville 1989, Whittaker 1984, Pau 2007]
Natural substrates and products in Brevibacterium fuscum: 3,4-dihydroxybenzoate + O2 -> 3-carboxy-cis,cis-muconate [Whittaker 1990]
Substrates and products in Brevibacterium fuscum: 3,4-dihydroxybenzoate + O2 => 3-carboxy-cis,cis-muconate (absolute requirement for vicinal hydroxyl groups in the 3- and 4-position) [Whittaker 1990]; 3,4-dihydroxybenzoate + O2 -> 3-carboxy-cis,cis-muconate [Orville 1989, Whittaker 1984]; 3,4-dihydroxybenzoate + O2 -> ? (spectroscopic and electronic structure study of the enzyme-substrate complex) [Pau 2007]
Metals and ions in Brevibacterium fuscum: Fe (5 irons per enzyme molecule) [Whittaker 1990]; Fe (5 Fe atoms per holoenzyme) [Whittaker 1984]
Activators (+) in Brevibacterium fuscum: Na2SO4 (nonessential activator) [Whittaker 1990]
Inhibitors (-) in Brevibacterium fuscum: 3-hydroxyphenylacetic acid [Orville 1989]; 4-hydroxyphenylacetic acid [Orville 1989]; cyanide [Orville 1989]
Ki in Brevibacterium fuscum: 30 mM for HCN [Orville 1989]
KM in Brevibacterium fuscum: 0.125 mM for protocatechuate [Whittaker 1990, Whittaker 1984]; 0.8 mM for O2 [Whittaker 1990, Whittaker 1984]
kcat in Brevibacterium fuscum: 69.5 s-1 for O2 [Whittaker 1990]; 417 s-1 for 3,4-dihydroxybenzoate [Whittaker 1990, Whittaker 1984]
Specific activity in Brevibacterium fuscum: 41 µmol/min/mg [Whittaker 1990, Whittaker 1984]; 33 µmol/min/mg [Whittaker 1984]
Post-translational modification in Brevibacterium fuscum: no glycoprotein (carbohydrate contributes less than 0.2% to the mass of the holoenzyme) [Whittaker 1984]
Subunits in Brevibacterium fuscum: decamer (alpha,beta, 5 * 22500 + 5 * 40000, SDS-PAGE) [Whittaker 1990, Whittaker 1984]
Molecular weight in Brevibacterium fuscum: 22500 Da (alpha,beta, 5 * 22500 + 5 * 40000, SDS-PAGE) [Whittaker 1990, Whittaker 1984]; 40000 Da (alpha,beta, 5 * 22500 + 5 * 40000, SDS-PAGE) [Whittaker 1990, Whittaker 1984]; 315000 Da (analytical ultracentrifugation) [Whittaker 1990, Whittaker 1984]
pH optimum in Brevibacterium fuscum: 7.8-8 [Whittaker 1990]
Storage in Brevibacterium fuscum: -20°C, stable for several years [Whittaker 1990]
Crystal structure in Brevibacterium fuscum: microdialysis of approx. 0.05 ml of enzyme solution, 80 mg/ml against 10 ml volumes of buffered solutions, large single crystals [Whittaker 1984]
Purification in Brevibacterium fuscum: ammonium sulfate, DEAE-Sepharose, Phenyl-Sepharose [Whittaker 1990]
Names used in Brevibacterium fuscum: 3,4-PCD [Pau 2007]

Protein in Rhizobium sp. LMB-1: A0A193DXA9, A0A193DXP2 (subunit alpha and subunit beta) [Zhang 2017]
Natural substrates and products in Rhizobium sp. LMB-1: 3,4-dihydroxybenzoate + O2 -> 3-carboxy-cis,cis-muconate [Zhang 2017]
Metals and ions in Rhizobium sp. LMB-1: Fe3+ (115% activity at 1 mM) [Zhang 2017]
Inhibitors (-) in Rhizobium sp. LMB-1: Al3+ (23.1% residual activity at 1 mM) [Zhang 2017]; butanol (about 75% residual activity at 100 mM) [Zhang 2017]; ethanol (about 50% residual activity at 100 mM) [Zhang 2017]; K+ (16.7% residual activity at 1 mM) [Zhang 2017]; methanol (about 75% residual activity at 100 mM) [Zhang 2017]; Mg2+ (50% residual activity at 1 mM) [Zhang 2017]; Mn2+ (45.2% residual activity at 1 mM) [Zhang 2017]; Ni2+ (38.3% residual activity at 1 mM) [Zhang 2017]; Propanol (about 40% residual activity at 100 mM) [Zhang 2017]
KM in Rhizobium sp. LMB-1: 0.06534 mM for 3,4-dihydroxybenzoate (free enzyme, at pH 7.4 and 37°C) [Zhang 2017]; 0.15929 mM for 3,4-dihydroxybenzoate (Fe3O4 nanoparticles-immobilized enzyme, at pH 7.4 and 37°C) [Zhang 2017]
kcat in Rhizobium sp. LMB-1: 10.25 s-1 for 3,4-dihydroxybenzoate (free enzyme, at pH 7.4 and 37°C) [Zhang 2017]; 15.97 s-1 for 3,4-dihydroxybenzoate (Fe3O4 nanoparticles-immobilized enzyme, at pH 7.4 and 37°C) [Zhang 2017]
Subunits in Rhizobium sp. LMB-1: heterodimer (1 * 23700 + 1 * 28600, SDS-PAGE) [Zhang 2017]
Molecular weight in Rhizobium sp. LMB-1: 500000 Da (gel filtration) [Zhang 2017]
pH optimum in Rhizobium sp. LMB-1: 7.5 [Zhang 2017]
pH range in Rhizobium sp. LMB-1: 5.5-8.5 (the enzyme shows more than 50% activity between pH 5.5 and 8.5) [Zhang 2017]
Temperature optimum in Rhizobium sp. LMB-1: 60 °C [Zhang 2017]
Temperature range in Rhizobium sp. LMB-1: 20-70 °C (the enzyme shows more than 50% activity between 20 and 70°C) [Zhang 2017]
Thermal stability in Rhizobium sp. LMB-1: 60-70 °C (after incubating for 330 min at 60°C, the free enzyme maintains approximately 17% of its activity, and its half-life is 180 min. The enzyme retains 75% activity after 4 h at 70°C and shows no activity after 4 h at 90°C) [Zhang 2017]
Stability in Rhizobium sp. LMB-1: Fe3O4 nanoparticles-immobilized enzyme exhibits improved thermal stability compared to the free enzyme [Zhang 2017]
Cloning in Rhizobium sp. LMB-1: expressed in Escherichia coli BL21(DE3) cells [Zhang 2017]
Purification in Rhizobium sp. LMB-1: Ni-affinity column chromatography [Zhang 2017]
Names used in Rhizobium sp. LMB-1: P34O [Zhang 2017]

Protein in Hydrogenophaga palleronii: protocatechuate 3,4-dioxygenase II [Hammer 1996]; studied in [Contzen 2001]
Substrates and products in Hydrogenophaga palleronii: 3,4-dihydroxybenzoate + O2 -> 3-carboxy-cis,cis-muconate [Hammer 1996, Contzen 2001]; 3,4-dihydroxymandelic acid + O2 -> ? (protocatechuate 3,4-dioxygenase II) [Hammer 1996]; 3,4-dihydroxyphenylacetate + O2 -> ? [Hammer 1996, Contzen 2001]; 3-(3,4-dihydroxyphenyl)propionate + O2 -> ? (protocatechuate 3,4-dioxygenase II) [Hammer 1996]; 3-methylcatechol + O2 -> 2-methylmuconate [Hammer 1996]; 4-methylcatechol + O2 -> 3-methyl-cis,cis-muconate (at very low rates) [Hammer 1996]; 4-sulfocatechol + O2 -> 3-sulfomuconate (catalyzed by protocatechuate 3,4-dioxygenase type II only) [Hammer 1996]; catechol + O2 -> muconate [Hammer 1996]; trans-3,4-dihydroxycinnamate + O2 -> ? [Hammer 1996]
Inhibitors (-) in Hydrogenophaga palleronii: 4-sulfocatechol (competitive vs. protocatechuate) [Hammer 1996]; protocatechuate (competitive vs. 4-sulfocatechol) [Hammer 1996]
Ki in Hydrogenophaga palleronii: 0.032 mM for 4-sulfocatechol (protocatechuate 3,4-dioxygenase type II) [Hammer 1996]; 0.066 mM for protocatechuate (protocatechuate 3,4-dioxygenase type II) [Hammer 1996]
KM in Hydrogenophaga palleronii: 0.042 mM for 4-sulfocatechol (protocatechuate 3,4-dioxygenase type II) [Hammer 1996]; 0.058 mM for protocatechuate (protocatechuate 3,4-dioxygenase type II) [Hammer 1996]
Specific activity in Hydrogenophaga palleronii: 5.2 µmol/min/mg (type II protocatechuate 3,4-dioxygenase, oxidation of 4-sulfocatechol) [Hammer 1996]
Subunits in Hydrogenophaga palleronii: x * 27097 + x * 21502, deduced from nucleotide sequence [Contzen 2001]
Molecular weight in Hydrogenophaga palleronii: 21502 Da (x * 27097 + x * 21502, deduced from nucleotide sequence) [Contzen 2001]; 27097 Da (x * 27097 + x * 21502, deduced from nucleotide sequence) [Contzen 2001]
Cloning in Hydrogenophaga palleronii: expression of protocatechuate 3,4-dioxygenase II in Escherichia coli [Contzen 2001]
Purification in Hydrogenophaga palleronii: Q-Sepharose FF, ammonium sulfate, Superdex 200, Fractogel, type II protocatechuate 3,4-dioxygenase [Hammer 1996]

Protein in Nocardia erythropolis: studied in [Kurane 1984]
Substrates and products in Nocardia erythropolis: 3,4-dihydroxybenzoate + O2 -> 3-carboxy-cis,cis-muconate (enzyme is active on a wide range of o-dihydroxyphenyl compounds) [Kurane 1984]; 3,4-dihydroxymandelic acid + O2 -> ? (at 5.4% the rate of protocatechuic acid oxidation) [Kurane 1984]; 3,4-dihydroxyphenylalanine + O2 -> ? (at 10.7% the rate of protocatechuic acid oxidation) [Kurane 1984]; 3-methylcatechol + O2 -> 2-methylmuconate (at 14.4% the rate of protocatechuic acid oxidation) [Kurane 1984]; 4-methylcatechol + O2 -> 3-methyl-cis,cis-muconate (at 3.1% the rate of protocatechuic acid oxidation) [Kurane 1984]; catechol + O2 -> muconate (at 33.8% the rate of protocatechuic acid oxidation) [Kurane 1984]; pyrogallol + O2 -> ? (at 36% the rate of protocatechuic acid oxidation) [Kurane 1984]
Inhibitors (-) in Nocardia erythropolis: Ca2+ [Kurane 1984]; Hg2+ (0.1 mM, 45% inhibition) [Kurane 1984]; iodoacetate [Kurane 1984]; N-ethylmaleimide [Kurane 1984]; Na2HAsO4 (0.1 mM, 50% inhibition) [Kurane 1984]; Pb2+ [Kurane 1984]
KM in Nocardia erythropolis: 0.1 mM for protocatechuate [Kurane 1984]
Specific activity in Nocardia erythropolis: 379 mg O2/min/ml [Kurane 1984]
Molecular weight in Nocardia erythropolis: 150000 Da (gel filtration) [Kurane 1984]
pH optimum in Nocardia erythropolis: 8 [Kurane 1984]
Temperature optimum in Nocardia erythropolis: 40 °C [Kurane 1984]
pH stability in Nocardia erythropolis: 7.6-8.6 (most stable) [Kurane 1984]
Thermal stability in Nocardia erythropolis: 42 °C (1 h, stable below) [Kurane 1984]; 50 °C (1 h, unstable above) [Kurane 1984]

Protein in Geobacillus sp.: strain AY946034 [Bubinas 2007]; thermophilic isolate G27 from high-temperature oilfield in Lithuania [Bubinas 2008]
Natural substrates and products in Geobacillus sp.: enzyme involved in last ring fission in naphtalene degradation, intermediates confirm proceeding through protocatechuic acid via ortho-claevage pathway [Bubinas 2008]; protocatechuic acid + O2 -> 3-carboxy-cis,cis-muconic acid [Bubinas 2008]
Substrates and products in Geobacillus sp.: 3,4-dihydroxybenzoate + O2 -> 3-carboxy-cis,cis-muconate [Bubinas 2007]; catechol + O2 -> muconate [Bubinas 2007]; no activity with gentisate [Bubinas 2007]
KM in Geobacillus sp.: 0.007 mM for 3,4-dihydroxybenzoate [Bubinas 2007]; 0.033 mM for catechol [Bubinas 2007]
Specific activity in Geobacillus sp.: 34.2 µmol/min/mg [Bubinas 2007]; 350 µmol/min/mg (activity at the 10th h of the exponential growth phase) [Bubinas 2008]
Source tissue in Geobacillus sp.: culture-condition:naphthalene-grown cell [Bubinas 2007]
Molecular weight in Geobacillus sp.: 480000 Da (gel filtration) [Bubinas 2007]
pH optimum in Geobacillus sp.: 8 [Bubinas 2007]
pH range in Geobacillus sp.: 6-9 (pH 6.0: about 40% of maximal activity, pH 9.0: about 65% of maximal activity) [Bubinas 2007]
Temperature optimum in Geobacillus sp.: 60 °C [Bubinas 2007]
Temperature range in Geobacillus sp.: 50-70 °C (50°C: about 55% of maximal activity, 70°C: about 60% of maximal activity) [Bubinas 2007]
Thermal stability in Geobacillus sp.: 60 °C (half-life is 40 min) [Bubinas 2007]
Purification in Geobacillus sp.: cells harvested by centrifugation, washed twice with 50 mM sodium phosphate buffer, pH 7.0 containing 10% glycerol, disruption with solicitor, centrifuged, supernatant stored at -20°C [Bubinas 2008]
Application in Geobacillus sp.: environmental protection (the purified enzyme can be used in bioremediation of polluted groundwater or soil contaminated with various aromatic compounds ranging from monocyclic to polycyclic) [Bubinas 2007]
Names used in Geobacillus sp.: 3,4-PCDase [Bubinas 2008]; protocatchetuate 3,4-dioxygenase [Bubinas 2008]

Protein in Acinetobacter sp.: studied in [D'Argenio 1999, Vetting 2000, Brown 2004]
Substrates and products in Acinetobacter sp.: 3,4-dihydroxybenzoate + O2 -> 3-carboxy-cis,cis-muconate [D'Argenio 1999, Vetting 2000, Brown 2004]
KM in Acinetobacter sp.: 0.036 mM for 3,4-dihydroxybenzoate (mutant enzyme R457S) [Brown 2004]; 0.038 mM for 3,4-dihydroxybenzoate (mutant enzyme DELTA319-322) [Brown 2004]; 0.078 mM for 3,4-dihydroxybenzoate (wild-type enzyme) [Brown 2004]; 0.142 mM for 3,4-dihydroxybenzoate (mutant enzyme R133H) [Brown 2004]
kcat in Acinetobacter sp.: 0.09 s-1 for O2 (mutant enzyme R457S) [Brown 2004]; 0.09 s-1 for 3,4-dihydroxybenzoate (mutant enzyme R457S) [Brown 2004]; 0.24 s-1 for O2 (mutant enzyme R133H) [Brown 2004]; 0.24 s-1 for 3,4-dihydroxybenzoate (mutant enzyme R133H) [Brown 2004]; 29 s-1 for O2 (mutant enzyme DELTA319-322) [Brown 2004]; 29 s-1 for 3,4-dihydroxybenzoate (mutant enzyme DELTA319-322) [Brown 2004]; 120 s-1 for O2 (wild-type enzyme) [Brown 2004]; 120 s-1 for 3,4-dihydroxybenzoate (wild-type enzyme) [Brown 2004]
Variants in Acinetobacter sp.: R133H (gain of function mutation confers catechol 1,2-dioxygenase activity) [D'Argenio 1999]; DELTA319-322 (turnover-number is 4.14fold lower than that of the wild-type enzyme, the Km-value for 3,4-dihydroxybenzoate is 2.1fold lower than that of the wild-type enzyme) [Brown 2004]; R133H (turnover-number is fold 500lower than that of the wild-type enzyme, the Km-value for 3,4-dihydroxybenzoate is 1.8fold higher than that of the wild-type enzyme) [Brown 2004]; R457S (turnover-number is 1333fold lower than that of the wild-type enzyme, the Km-value for 3,4-dihydroxybenzoate is 2.2fold lower than that of the wild-type enzyme) [Brown 2004]
Subunits in Acinetobacter sp.: crystal structure, dodecameric enzyme [Vetting 2000]
Crystal structure in Acinetobacter sp.: recombinant enzyme, hanging drop method with 1.8 M ammonium sulfate, 50 mM Tris-HCl pH 7.0 in the reservoir and 10 mg/ml enzyme in the drop at 18°C, crystals grow as perfect dodecahedrons, crystal structure with 2.2 A resolution [Vetting 2000]
Purification in Acinetobacter sp.: recombinant enzyme [Vetting 2000]

Protein in Tecoma stans: studied in [Mohan 1979]
Substrates and products in Tecoma stans: 3,4-dihydroxybenzoate + O2 -> 3-carboxy-cis,cis-muconate (no other substrate found) [Mohan 1979]
Metals and ions in Tecoma stans: Fe (external addition of FeSO4 is absolutely essential, other metal ions cannot replace Fe2+) [Mohan 1979]
Inhibitors (-) in Tecoma stans: 4-hydroxymercuribenzoate (0.1 mM, complete inhibition) [Mohan 1979]; iodoacetate (0.1 mM, complete inhibition) [Mohan 1979]; N-ethylmaleimide (0.1 mM, complete inhibition) [Mohan 1979]
KM in Tecoma stans: 0.04 mM for FeSO4 [Mohan 1979]; 0.33 mM for protocatechuate [Mohan 1979]
Specific activity in Tecoma stans: 0.0081 µmol/min/mg [Mohan 1979]
Localisation in Tecoma stans: cytosol (localized in 100000 g supernatant, completely absent in mitochondrial, microsomal and chloroplast fraction) [Mohan 1979]
Source tissue in Tecoma stans: leaf [Mohan 1979]
Molecular weight in Tecoma stans: 150000 Da (gel filtration) [Mohan 1979]
pH optimum in Tecoma stans: 5.2 (completely inactive above pH 6.5) [Mohan 1979]
Temperature optimum in Tecoma stans: 40 °C [Mohan 1979]
Thermal stability in Tecoma stans: 60 °C (5 min, stable) [Mohan 1979]
Storage in Tecoma stans: stable only 7 days [Mohan 1979]
Purification in Tecoma stans: ammonium sulfate, DEAE-cellulose [Mohan 1979]

References:
[Fujisawa 1968] Fujisawa, H.; Hayaishi, O. Protocatechuate 3,4-dioxygenase. I. Crystallization and characterization (1968), J. Biol. Chem., 243, 2673-2681.
[Whittaker 1990] Whittaker, J.W.; Orville, A.M.; Lipscomb, J.D. Protocatechuate 3,4-dioxygenase from Brevibacterium fuscum (1990), Methods Enzymol., 188, 82-88.
[Zaborsky 1972] Zaborsky, O.R.; Ogletree, J. Immobilization of protocatechuate 3,4 -dioxygenase with activated agarose (1972), Biochim. Biophys. Acta, 289, 68-76.
[Mohan 1979] Mohan, V.P.; Kishore, G.; Sugumaran, M.; Vaidyanathan, C.S. Purification and properties of protocatechuate-3,4-dioxygenase from Tecoma stans L. (1979), Plant Sci. Lett., 16, 267-272.
[Iwaki 1981] Iwaki, M.; Kagamiyama, H.; Nozaki, M. The primary structure of the beta-subunit of protocatechuate 3,4-dioxygenase from Pseudomonas aeruginosa (1981), Arch. Biochem. Biophys., 210, 210-223.
[May 1979] May, S.W.; Phillips, R.S. Protocatechuate 3,4-dioxygenase: implications of ionization effects on binding and dissociation of halohydroxybenzoates and on catalytic turnover (1979), Biochemistry, 18, 5933-5939.
[Orville 1989] Orville, A.M.; Lipscomb, J.D. Binding of isotopically labeled substrates, inhibitors, and cyanide by protocatechuate 3,4-dioxygenase (1989), J. Biol. Chem., 264, 8791-8801.
[Hou 1976] Hou, C.T.; Lillard, M.O.; Schwartz, R.D. Protocatechuate 3, 4-dioxygenase from Acinetobacter calcoaceticus (1976), Biochemistry, 15, 582-588.
[Durham 1980] Durham, D.R.; Stirling, L.A.; Ornsten, L.N.; Perry, J.J. Intergeneric evolutionary homology revealed by the study of protocatechuate 3,4-dioxygenase from Azotobacter vinelandii (1980), Biochemistry, 19, 149-155.
[Kurane 1984] Kurane, R.; Ara, K.; Nakamura, I.; Suzuki, T.; Fukuoka, S. Protocatechuate 3,4-dioxygenase from Nocardia erythropolis (1984), Agric. Biol. Chem., 48, 2105-2111.
[Whittaker 1984] Whittaker, J.W.; Lipscomb, J.D.; Kent, T.A.; Munck, E. Brevibacterium fuscum protocatechuate 3,4-dioxygenase. Purification, crystallization, and characterization (1984), J. Biol. Chem., 259, 4466-4475.
[Hammer 1996] Hammer, A.; Stolz, A.; Knackmuss, H.J. Purification and characterization of a novel type of protocatechuate 3,4-dioxygenase with the ability to oxidize 4-sulfocatechol (1996), Arch. Microbiol., 166, 92-100.
[D'Argenio 1999] D'Argenio, D.A.; Vetting, M.W.; Ohlendorf, D.H.; Ornston, L.N. Substitution, insertion, deletion, suppression, and altered substrate specificity in functional protocatechuate 3,4-dioxygenases (1999), J. Bacteriol., 181, 6478-6487.
[Vetting 2000] Vetting, M.W.; D'Argenio, D.A.; Ornston, L.N.; Ohlendorf, D.H. Structure of Acinetobacter strain ADP1 protocatechuate 3,4-dioxygenase at 2.2 A resolution: implications for the mechanism of an intradiol dioxygenase (2000), Biochemistry, 39, 7943-7955.
[Contzen 2001] Contzen, M.; Burger, S.; Stolz, A. Cloning of the genes for a 4-sulphocatechol-oxidizing protocatechuate 3,4-dioxygenase from Hydrogenophaga intermedia S1 and identification of the amino acid residues responsible for the ability to convert 4-sulphocatechol (2001), Mol. Microbiol., 41, 199-205.
[Brown 2004] Brown, C.K.; Vetting, M.W.; Earhart, C.A.; Ohlendorf, D.H. Biophysical analyses of designed and selected mutants of protocatechuate 3,4-dioxygenase1 (2004), Annu. Rev. Microbiol., 58, 555-585.
[Satyshur 1980] Satyshur, K.A.; Rao, S.T.; Lipscomb, J.D.; Wood, J.M. Preliminary crystallographic study of protocatechuate 3,4-dioxygenase from Pseudomonas aeruginosa (1980), J. Biol. Chem., 255, 10015-10016.
[Ohlendorf 1994] Ohlendorf, D.H.; Orville, A.M.; Lipscomb, J.D. Structure of protocatechuate 3,4-dioxygenase from Pseudomonas aeruginosa at 2.15 A resolution (1994), J. Mol. Biol., 244, 586-608.
[Bubinas 2007] Bubinas, A.; Giedraityte, G.; Kalediene, L. Protocatechuate 3,4-dioxygenase from thermophilic Geobacillus sp. strain (2007), Biologija (Vilnius), 53, 31-34.
[Pau 2007] Pau, M.Y.; Davis, M.I.; Orville, A.M.; Lipscomb, J.D.; Solomon, E.I. Spectroscopic and electronic structure study of the enzyme-substrate complex of intradiol dioxygenases: substrate activation by a high-spin ferric non-heme iron site (2007), J. Am. Chem. Soc., 129, 1944-1958.
[Bubinas 2008] Bubinas, A.; Giedraityte, G.; Kalediene, L.; Nivinskiene, O.; Butkiene, R. Degradation of naphthalene by thermophilic bacteria via a pathway, through protocatechuic acid (2008), Cent. Eur. J. Biol., 3, 61-68.
[Sim 2013] Sim, H.; Jung, M.; Cho, Y. Purification and characterization of protocatechuate 3,4-dioxygenase from Pseudomonas pseudoalcaligenes KF707 (2013), J. Korean Soc. Appl. Biol. Chem., 56, 401-408.
[Zhang 2017] Zhang, L.S.; Fang, Y.; Zhou, Y.; Ye, B.C. Improvement of the Stabilization and activity of protocatechuate 3,4-dioxygenase isolated from Rhizobium sp. LMB-1 and immobilized on Fe3O4 nanoparticles (2017), Appl. Biochem. Biotechnol., 183, 1035-1048 .